EC 3.5.1.60: N-(long-chain-acyl)ethanolamine deacylase (BRENDA) (part 1 of 3)
Reaction: N-(long-chain-acyl)ethanolamine + H2O = a long-chain carboxylate + ethanolamine
Class: Hydrolases > Acting on carbon-nitrogen bonds, other than peptide bonds > In linear amides
Synonyms: N-acylethanolamine amidohydrolase, amidase, acylethanolamine, N-acylethanolaminehydrolyzing acid amidase, NAAA, N-acylethanolamine acid amidase, NAE-hydrolyzing acid amidase, N-acylethanolamine-hydrolyzing acid amidase, hNAAA, Nacylethanolamine acid amidase, acylethanolamine acid amidase
MetaCyc pathways: anandamide degradation

Protein in Rattus norvegicus: rat [Schmid 1985, Hansen 1998]; Naaa (Q5KTC7) [Yamano 2012, Bandiera 2014, Li 2012, Ribeiro 2015, Romeo 2015, Li 2017, Zhou 2019b]; Asah1 (Q6P7S1) [Zhou 2019a, Sagheddu 2019]
Natural substrates and products in Rattus norvegicus: N-arachidonoylethanolamine + H2O -> arachidic acid + ethanolamine [Yamano 2012]; palmitoylethanolamide + H2O -> palmitic acid + ethanolamine [Yamano 2012, Bandiera 2014]; N-acylethanolamine acid amidase is a cysteine amidase that hydrolyzes saturated or mono-unsaturated fatty acid ethanolamides, such as palmitoylethanolamide and oleoylethanolamide [Bandiera 2014]; oleoylethanolamide + H2O -> oleic acid + ethanolamine [Bandiera 2014]; oleoylethanolamide + H2O -> oleate + ethanolamine [Ribeiro 2015]; palmitoylethanolamide + H2O -> palmitate + ethanolamine [Ribeiro 2015]; N-oleoylethanolamide + H2O -> oleate + ethanolamine [Sagheddu 2019]; N-palmitoylethanolamide + H2O -> palmitate + ethanolamine [Sagheddu 2019]
Substrates and products in Rattus norvegicus: N-acylsphingosine or N,O-diacylethanolamine are no substrates [Schmid 1985]; N-dodecanoylethanolamine + H2O -> dodecanoic acid + ethanolamine (110% of activity compared to N-oleoylethanolamine) [Schmid 1985]; N-hexadecanoylethanolamine + H2O -> hexadecanoic acid + ethanolamine (71% of activity compared to N-oleoylethanolamine) [Schmid 1985]; N-octadecanoylethanolamine + H2O -> octadecanoic acid + ethanolamine (42% of activity compared to N-oleoylethanolamine) [Schmid 1985]; N-oleoylethanolamine + H2O <=> oleic acid + ethanolamine (best substrate in mixture of N-acylethanolamines) [Schmid 1985]; N-tetradecanoylethanolamine + H2O -> tetradecanoic acid + ethanolamine (95% of activity compared to N-oleoylethanolamine) [Schmid 1985]; (10Z)-heptadecenoylethanolamide + H2O -> (10Z)-heptadec-10-enoic acid + ethanolamine [Li 2012]; heptadecenoylethanolamide + H2O -> heptadecenoate + ethanolamine [Zhou 2019a]
Inhibitors (-) in Rattus norvegicus: 5,5'-dithiobis(2-nitrobenzoic acid) (0.5 mM: 50% inhibition of mitochondrial, 42% inhibition of microsomal enzyme) [Schmid 1985]; N-ethylmaleimide (0.25 mM: 50% inhibition of mitochondrial enzyme, 0.5 mM: 50% inhibition of microsomal enzyme) [Schmid 1985]; oleic acid (10 nM: 50% inhibition, 100 nM: 95% inhibition) [Schmid 1985]; p-chloromercuribenzoate (0.05 mM: total inhibition of mitochondrial or microsomal enzyme) [Schmid 1985]; sodium cholate (7.5 mg/ml: 90% inhibition) [Schmid 1985]; sodium dodecylsulfate (2.5 mg/ml: 98% inhibition) [Schmid 1985]; sodium taurodeoxycholate (15 mg/ml: 20% inhibition) [Schmid 1985]; Triton X-100 (5 mg/ml: 42% inhibition) [Schmid 1985]; 2-(dodecyloxy)ethan-1-amine (40% remaining activity) [Yamano 2012]; 2-(hexadecyloxy)ethan-1-amine (91% remaining activity) [Yamano 2012]; 2-(tetradecyloxy)ethan-1-amine (48% remaining activity) [Yamano 2012]; 2-aminoethyl decanoate (89% remaining activity) [Yamano 2012]; 2-aminoethyl dodecanoate (74% remaining activity) [Yamano 2012]; 2-aminoethyl hexadecanoate (50% remaining activity) [Yamano 2012]; 2-aminoethyl tetradecanoate (46% remaining activity) [Yamano 2012]; 3-(dodecyloxy)propan-1-amine (73% remaining activity) [Yamano 2012]; 3-(hexadecyloxy)propan-1-amine (84% remaining activity) [Yamano 2012]; 3-(tetradecyloxy)propan-1-amine (71% remaining activity) [Yamano 2012]; 3-aminopropyl decanoate (55% remaining activity) [Yamano 2012]; 3-aminopropyl dodecanoate (63% remaining activity) [Yamano 2012]; 3-aminopropyl hexadecanoate (48% remaining activity) [Yamano 2012]; 3-aminopropyl tetradecanoate (46% remaining activity) [Yamano 2012]; dodecyl 2-aminoacetate (34% remaining activity) [Yamano 2012]; dodecyl 3-aminopropanoate (51% remaining activity) [Yamano 2012]; hexadecyl 2-aminoacetate (71% remaining activity) [Yamano 2012]; hexadecylamine [Yamano 2012]; amines with an alkyl chain of suitable length and lipophilic amines exhibit potent inhibition of the enzyme. No inhibition by N-pentadecylcyclohexanecarboxamide [Yamano 2012]; pentadecyl 2-aminoacetate (42% remaining activity) [Yamano 2012]; pentadecylamine [Yamano 2012]; tetradecyl 2-aminoacetate (16% remaining activity) [Yamano 2012]; tetradecyl 3-aminopropanoate (30% remaining activity) [Yamano 2012]; tetradecylamine [Yamano 2012]; tridecyl 2-aminoacetate (11% remaining activity) [Yamano 2012]; tridecyl 3-aminopropanoate (29% remaining activity) [Yamano 2012]; undecylamine [Yamano 2012]; (S)-2-oxo-3-oxetanyl-carbamic acid benzyl ester (a serine-derived beta-lactone, weak inhibition of rat lung enzyme, structure-activity relationship studies confirm that the ability of the compound to inhibit the enzyme depends on the beta-lactone ring, rather than the carbamate fragment, because analogues lacking the beta-lactone moiety are devoid of inhibitory activity) [Bandiera 2014]
Inhibitors (-) in Rattus norvegicus: ([1,1'-biphenyl]-4-yl)methyl [(2S,3R)-2-methyl-4-oxooxetan-3-yl]carbamate (reversible inhibition, modulates nociceptive responses in rats by blocking enzyme-mediated fatty acid ethanolamide degradation and restoring fattyacid ethanolamide signaling at PPAR-alpha) [Bandiera 2014]; 1-hexadecanoylpyrrolidine (weak inhibition) [Bandiera 2014]; 3-(benzyloxy)propyl [(2S,3R)-2-methyl-4-oxooxetan-3-yl]carbamate [Bandiera 2014]; 3-([1,1'-biphenyl]-4-yl)-1-(pyrrolidin-1-yl)propan-1-one [Bandiera 2014, Zhou 2019a]; 5-cyclohexylpentyl [(2S,3R)-2-methyl-4-oxooxetan-3-yl]carbamate [Bandiera 2014]; 5-phenylpentyl [(2S,3R)-2-methyl-4-oxooxetan-3-yl]carbamate [Bandiera 2014]; benzyl [(2R,3S)-2-methyl-4-oxooxetan-3-yl]carbamate [Bandiera 2014]; benzyl [(2S,3R)-2-methyl-4-oxooxetan-3-yl]carbamate [Bandiera 2014]; amines with a long alkyl chain, in particular alkyl amines with a chain length of 14 or15 carbon atoms, and of glycine with linearalkyl alcohols of 12-16 carbon atoms inhibit the enzyme [Bandiera 2014]; N-pentadecylbenzamide (a potent and selective inhibitor) [Bandiera 2014]; N-pentadecylcyclohexancarboxamide (a potent and selective inhibitor, reversible and non-competitive inhibition mechanism) [Bandiera 2014]; N-[(2R,3S)-2-methyl-4-oxooxetan-3-yl]-3-phenylpropanamide (very low inhibition) [Bandiera 2014]; N-[(2S,3R)-2-methyl-4-oxooxetan-3-yl]-3-phenylpropanamide [Bandiera 2014]; N-[(3R)-2-oxo-3-oxetanyl]-3-phenylpropanamide (weak inhibition) [Bandiera 2014]; N-[(3S)-2-oxo-3-oxetanyl]-3-phenylpropanamide (noncompetitive inhibition, the compound can be used as a tool to investigate the effect of enzyme inhibition on inflammatory cells. The (S) stereochemistry at the alpha-carbon of the beta-lactone ring is important for potent enzyme NAAA inhibition) [Bandiera 2014]; N-[(3S)-2-oxooxetan-3-yl]heptanamide [Bandiera 2014]; N-[(3S)-2-oxooxetan-3-yl]naphthalene-2-carboxamide [Bandiera 2014]; N-[(3S)-2-oxooxetan-3-yl][1,1'-biphenyl]-4-carboxamide [Bandiera 2014]; pentadecylamine (competitive inhibition) [Bandiera 2014]; tridecyl glycine (competitive inhibition) [Bandiera 2014]; ([1,1'-biphenyl]-4-yl)methyl cyclopentanecarboxylate [Li 2012]; 1-(2-(4-benzyloxy)phenyl)ethyl-carbonyl pyrrolidine [Li 2012]; 1-(2-biphenyl-4-yl)ethyl-carbonyl pyrrolidine [Li 2012]; 1-(2-naphthalenyl)acetyl pyrrolidine [Li 2012]; 1-(2-naphthalenyl)carbonyl pyrrolidine [Li 2012]; 1-(2-phenylethyl)-carbonyl pyrrolidine [Li 2012]; 1-(3-phenylpropanyl)-carbonyl pyrrolidine [Li 2012]
Inhibitors (-) in Rattus norvegicus: 1-(4-benzyloxy)benzyl-carbonyl pyrrolidine [Li 2012]; 1-(4-phenylbenzyl)-carbonyl pyrrolidine [Li 2012]; 1-(4-phenylbutanyl)-carbonyl pyrrolidine [Li 2012]; 1-(5-phenylpentanyl)-carbonyl pyrrolidine [Li 2012]; 1-(6-phenylhexanyl)-carbonyl pyrrolidine [Li 2012]; 1-(7-phenylheptanyl)-carbonyl pyrrolidine [Li 2012]; 1-(biphenyl-4-ylcarbonyl)pyrrolidine [Li 2012]; 1-benzyl-carbonyl pyrrolidine [Li 2012]; 1-pentadecanyl-carbonyl piperidine [Li 2012]; 1-pentadecanyl-carbonyl pyrrole [Li 2012]; 1-pentadecanyl-carbonyl pyrrolidine [Li 2012]; 1-[3-([1,1'-biphenyl]-4-yl)propyl]pyrrolidine [Li 2012]; biphenyl-4-ylmethyl pyrrolidinyl-1-carboxylate [Li 2012]; cyclopentyl palmitate [Li 2012]; design and synthesis of potent N-acylethanolamine-hydrolyzing acid amidase inhibitors, derivatives of 1-pentadecanyl-carbonyl pyrrolidine, as anti-inflammatory compounds, computational docking analysis, structure-activity relationship, overview [Li 2012]; N-(biphenyl-4-ylmethyl)pyrrolidinyl-1-carboxamide [Li 2012]; N-cyclopentylpalmitamide [Li 2012]; N-[([1,1'-biphenyl]-4-yl)methyl]cyclopentanecarboxamide [Li 2012]; tetrahydrofuran-3-yl palmitate [Li 2012]; 4-cyclohexylbutyl-N-[(R)-2-oxoazetidin-3-yl]carbamate [Ribeiro 2015]; 4-cyclohexylbutyl-N-[(S)-2-oxoazetidin-3-yl]carbamate (the compound is quickly eliminated in vivo) [Ribeiro 2015]; 5-phenylpentyl-N-[(2S,3R)-2-methyl-4-oxo-oxetan-3-yl]carbamate [Ribeiro 2015]; inhibitor desing and synthesis of a class of beta-lactam derivatives that are potent, selective, and systemically active inhibitors of intracellular NAAA activity, reaction mechanisms via acylation or alkylation of the enzyme, overview [Ribeiro 2015]; N-[(3S)-2-oxoazetidin-3-yl]nonanamide [Ribeiro 2015]; N-[(3S)-2-oxooxetan-3-yl]-3-phenylpropanamide [Ribeiro 2015]; 4-cyclohexylbutyl-N-[(S)-2-oxoazetidin-3-yl]carbamate (ARN726, the enzyme inhibitor exerts systemic anti-inflammatory effects in mouse models of lung inflammation) [Romeo 2015]; 5-phenylpentyl-N-[(2S,3R)-2-methyl-4-oxo-oxetan-3-yl]carbamate (ARN077, the enzyme inhibitor is active in vivo by topical administration in rodent models of hyperalgesia and allodynia) [Romeo 2015]; undec-10-ynyl N-[(3S)-2-oxoazetidin-3-yl]carbamate (ARN14686, design and validation of this derivative of ARN726 as activity-based protein profiling (ABPP) probe for the in vivo detection of NAAA) [Romeo 2015]; 3-(4-phenoxybenzoyl)-1,3-oxazolidin-2-one [Li 2017]; 3-(6-phenylhexanoyl)-1,3-oxazolidin-2-one [Li 2017]
Inhibitors (-) in Rattus norvegicus: 3-[4-(3-chlorophenoxy)benzoyl]-1,3-oxazolidin-2-one [Li 2017]; 3-[4-(3-methylphenoxy)benzoyl]-1,3-oxazolidin-2-one [Li 2017]; 3-[4-(4-hydroxyphenoxy)benzoyl]-1,3-oxazolidin-2-one [Li 2017]; 3-[4-(4-methylphenoxy)benzoyl]-1,3-oxazolidin-2-one [Li 2017]; 3-[4-(cyclohexyloxy)benzoyl]-1,3-oxazolidin-2-one [Li 2017]; 3-[4-(cyclopentyloxy)benzoyl]-1,3-oxazolidin-2-one [Li 2017]; 3-[4-(pentyloxy)benzoyl]-1,3-oxazolidin-2-one [Li 2017]; 3-[4-[(4-hydroxycyclohexyl)oxy]benzoyl]-1,3-oxazolidin-2-one [Li 2017]; 3-[4-[(oxan-4-yl)oxy]benzoyl]-1,3-oxazolidin-2-one [Li 2017]; 3-[4-[(pentan-3-yl)oxy]benzoyl]-1,3-oxazolidin-2-one [Li 2017]; 3-[6-(2-chlorophenyl)hexanoyl]-1,3-oxazolidin-2-one [Li 2017]; 3-[6-(2-hydroxyphenyl)hexanoyl]-1,3-oxazolidin-2-one [Li 2017]; 3-[6-(2-methylphenyl)hexanoyl]-1,3-oxazolidin-2-one [Li 2017]; 3-[6-(3,4-dimethylphenyl)hexanoyl]-1,3-oxazolidin-2-one [Li 2017]; 3-[6-(3-aminophenyl)hexanoyl]-1,3-oxazolidin-2-one [Li 2017]; 3-[6-(3-bromophenyl)hexanoyl]-1,3-oxazolidin-2-one [Li 2017]; 3-[6-(3-chloro-4-fluorophenyl)hexanoyl]-1,3-oxazolidin-2-one [Li 2017]; 3-[6-(3-chloro-4-hydroxyphenyl)hexanoyl]-1,3-oxazolidin-2-one [Li 2017]; 3-[6-(3-chlorophenyl)hexanoyl]-1,3-oxazolidin-2-one (interaction mechanism with NAAA by a Yonetani-Theorell analysis) [Li 2017]; 3-[6-(3-fluoro-4-hydroxyphenyl)hexanoyl]-1,3-oxazolidin-2-one [Li 2017]; 3-[6-(3-hydroxyphenyl)hexanoyl]-1,3-oxazolidin-2-one [Li 2017]; 3-[6-(3-iodophenyl)hexanoyl]-1,3-oxazolidin-2-one [Li 2017]; 3-[6-(3-methoxyphenyl)hexanoyl]-1,3-oxazolidin-2-one [Li 2017]; 3-[6-(3-methylphenyl)hexanoyl]-1,3-oxazolidin-2-one [Li 2017]; 3-[6-(4-aminophenyl)hexanoyl]-1,3-oxazolidin-2-one [Li 2017]; 3-[6-(4-bromophenyl)hexanoyl]-1,3-oxazolidin-2-one [Li 2017]; 3-[6-(4-chlorophenyl)hexanoyl]-1,3-oxazolidin-2-one [Li 2017]; 3-[6-(4-hydroxyphenyl)hexanoyl]-1,3-oxazolidin-2-one [Li 2017]; 3-[6-(4-iodophenyl)hexanoyl]-1,3-oxazolidin-2-one [Li 2017]; 3-[6-(4-methoxyphenyl)hexanoyl]-1,3-oxazolidin-2-one [Li 2017]; 3-[6-(4-methylphenyl)hexanoyl]-1,3-oxazolidin-2-one [Li 2017]; 3-[6-oxo-6-(2-oxo-1,3-oxazolidin-3-yl)hexyl]benzamide [Li 2017]; 3-[6-oxo-6-(2-oxo-1,3-oxazolidin-3-yl)hexyl]benzoic acid [Li 2017]; 3-[6-[3-(hydroxymethyl)phenyl]hexanoyl]-1,3-oxazolidin-2-one [Li 2017]; 3-[6-[3-(methylsulfanyl)phenyl]hexanoyl]-1,3-oxazolidin-2-one [Li 2017]; 3-[6-[3-(trifluoromethyl)phenyl]hexanoyl]-1,3-oxazolidin-2-one [Li 2017]; 3-[6-[4-(hydroxymethyl)phenyl]hexanoyl]-1,3-oxazolidin-2-one [Li 2017]
Inhibitors (-) in Rattus norvegicus: 3-[6-[4-(methylsulfanyl)phenyl]hexanoyl]-1,3-oxazolidin-2-one [Li 2017]; 3-[6-[4-(trifluoromethyl)phenyl]hexanoyl]-1,3-oxazolidin-2-one [Li 2017]; 4-[6-oxo-6-(2-oxo-1,3-oxazolidin-3-yl)hexyl]benzamide [Li 2017]; 4-[6-oxo-6-(2-oxo-1,3-oxazolidin-3-yl)hexyl]benzoic acid [Li 2017]; 5-phenylpentyl-N-[(2S,3R)-2-methyl-4-oxo-oxetan-3-yl]carbamate (ARN077) [Li 2017]; structure-activity relationship of oxazolidone derivatives, inhibitory mechanism, overview [Li 2017]; (2E)-3-([1,1'-biphenyl]-4-yl)-1-(pyrrolidin-1-yl)prop-2-en-1-one (a reversible and competitive NAAA inhibitor, that shows in vivo anti-inflammatory activity, the pyrrolidine ring of 4g occupies the enzyme catalytic center of NAAA, preventing the carbonyl group from forming a covalent bond with catalytic residues) [Zhou 2019a]; (2E,4E)-5-(2H-1,3-benzodioxol-5-yl)-1-(pyrrolidin-1-yl)penta-2,4-dien-1-one [Zhou 2019a]; 1-(pyrrolidin-1-yl)-3-(thiophen-2-yl)propan-1-one [Zhou 2019a]; 1-(pyrrolidin-1-yl)-3-(thiophen-3-yl)propan-1-one [Zhou 2019a]; 1-(pyrrolidin-1-yl)-7-(thiophen-2-yl)heptan-1-one [Zhou 2019a]; 1-(pyrrolidin-1-yl)-7-(thiophen-3-yl)heptan-1-one [Zhou 2019a]; 3-(2'-chloro[1,1'-biphenyl]-4-yl)-1-(pyrrolidin-1-yl)propan-1-one [Zhou 2019a]; 3-(2'-chloro[1,1'-biphenyl]-4-yl)propanoic acid [Zhou 2019a]; 3-(2'-fluoro[1,1'-biphenyl]-4-yl)-1-(pyrrolidin-1-yl)propan-1-one [Zhou 2019a]; 3-(2'-fluoro[1,1'-biphenyl]-4-yl)propanoic acid [Zhou 2019a]; 3-(2'-methyl[1,1'-biphenyl]-4-yl)-1-(pyrrolidin-1-yl)propan-1-one [Zhou 2019a]; 3-(2'-methyl[1,1'-biphenyl]-4-yl)propanoic acid [Zhou 2019a]; 3-(3'-chloro[1,1'-biphenyl]-4-yl)-1-(pyrrolidin-1-yl)propan-1-one [Zhou 2019a]; 3-(3'-chloro[1,1'-biphenyl]-4-yl)propanoic acid [Zhou 2019a]; 3-(3'-fluoro[1,1'-biphenyl]-4-yl)-1-(pyrrolidin-1-yl)propan-1-one [Zhou 2019a]; 3-(3'-fluoro[1,1'-biphenyl]-4-yl)propanoic acid [Zhou 2019a]; 3-(3'-methyl[1,1'-biphenyl]-4-yl)-1-(pyrrolidin-1-yl)propan-1-one [Zhou 2019a]; 3-(3'-methyl[1,1'-biphenyl]-4-yl)propanoic acid [Zhou 2019a]; 3-(4'-chloro[1,1'-biphenyl]-4-yl)-1-(pyrrolidin-1-yl)propan-1-one [Zhou 2019a]; 3-(4'-chloro[1,1'-biphenyl]-4-yl)propanoic acid [Zhou 2019a]; 3-(4'-fluoro[1,1'-biphenyl]-4-yl)-1-(pyrrolidin-1-yl)propan-1-one [Zhou 2019a]; 3-(4'-fluoro[1,1'-biphenyl]-4-yl)propanoic acid [Zhou 2019a]; 3-(4'-methyl[1,1'-biphenyl]-4-yl)-1-(pyrrolidin-1-yl)propan-1-one [Zhou 2019a]; 3-(4'-methyl[1,1'-biphenyl]-4-yl)propanoic acid [Zhou 2019a]; 3-(4-phenoxycyclohexyl)-1-(pyrrolidin-1-yl)propan-1-one [Zhou 2019a]
Inhibitors (-) in Rattus norvegicus: 3-(4-phenoxyphenyl)-1-(pyrrolidin-1-yl)propan-1-one [Zhou 2019a]; 3-(4-phenylcyclohexyl)-1-(pyrrolidin-1-yl)propan-1-one [Zhou 2019a]; 3-(cyclohexyloxy)-1-(pyrrolidin-1-yl)propan-1-one [Zhou 2019a]; 3-(pyridin-2-yl)-1-(pyrrolidin-1-yl)propan-1-one [Zhou 2019a]; 3-(pyridin-2-yl)propanoic acid [Zhou 2019a]; 3-(pyridin-3-yl)-1-(pyrrolidin-1-yl)propan-1-one [Zhou 2019a]; 3-(pyridin-3-yl)propanoic acid [Zhou 2019a]; 3-(thiophen-2-yl)propanoic acid [Zhou 2019a]; 3-(thiophen-3-yl)propanoic acid [Zhou 2019a]; 3-cyclohexyl-1-(pyrrolidin-1-yl)propan-1-one [Zhou 2019a]; 3-cyclohexylpropanoic acid [Zhou 2019a]; 3-[4-(2H-1,3-benzodioxol-5-yl)phenyl]-1-(pyrrolidin-1-yl)propan-1-one [Zhou 2019a]; 3-[7-oxo-7-(pyrrolidin-1-yl)heptyl]benzoic acid [Zhou 2019a]; 4-[7-oxo-7-(pyrrolidin-1-yl)heptyl]benzoic acid [Zhou 2019a]; 5-(2H-1,3-benzodioxol-5-yl)-1-(pyrrolidin-1-yl)pentan-1-one [Zhou 2019a]; 7-(2-chlorophenyl)-1-(pyrrolidin-1-yl)heptan-1-one [Zhou 2019a]; 7-(2-fluorophenyl)-1-(pyrrolidin-1-yl)heptan-1-one [Zhou 2019a]; 7-(2-methylphenyl)-1-(pyrrolidin-1-yl)heptan-1-one [Zhou 2019a]; 7-(3-chlorophenyl)-1-(pyrrolidin-1-yl)heptan-1-one [Zhou 2019a]; 7-(3-fluorophenyl)-1-(pyrrolidin-1-yl)heptan-1-one [Zhou 2019a]; 7-(3-hydroxyphenyl)-1-(pyrrolidin-1-yl)heptan-1-one [Zhou 2019a]; 7-(3-methoxyphenyl)-1-(pyrrolidin-1-yl)heptan-1-one [Zhou 2019a]; 7-(3-methylphenyl)-1-(pyrrolidin-1-yl)heptan-1-one [Zhou 2019a]; 7-(3-propylphenyl)-1-(pyrrolidin-1-yl)heptan-1-one [Zhou 2019a]; 7-(4-chlorophenyl)-1-(pyrrolidin-1-yl)heptan-1-one [Zhou 2019a]; 7-(4-fluorophenyl)-1-(pyrrolidin-1-yl)heptan-1-one [Zhou 2019a]; 7-(4-hydroxyphenyl)-1-(pyrrolidin-1-yl)heptan-1-one [Zhou 2019a]; 7-(4-methoxyphenyl)-1-(pyrrolidin-1-yl)heptan-1-one [Zhou 2019a]; 7-(4-methylphenyl)-1-(pyrrolidin-1-yl)heptan-1-one [Zhou 2019a]; 7-(4-propylphenyl)-1-(pyrrolidin-1-yl)heptan-1-one [Zhou 2019a]; 7-(pyridin-2-yl)-1-(pyrrolidin-1-yl)heptan-1-one [Zhou 2019a]; 7-(pyridin-2-yl)heptanoic acid [Zhou 2019a]; 7-(pyridin-3-yl)-1-(pyrrolidin-1-yl)heptan-1-one [Zhou 2019a]; 7-(pyridin-3-yl)heptanoic acid [Zhou 2019a]; 7-(thiophen-2-yl)heptanoic acid [Zhou 2019a]; 7-(thiophen-3-yl)heptanoic acid [Zhou 2019a]; 7-cyclohexyl-1-(pyrrolidin-1-yl)heptan-1-one [Zhou 2019a]; 7-cyclohexylheptanoic acid [Zhou 2019a]; 7-phenyl-1-(pyrrolidin-1-yl)heptan-1-one [Zhou 2019a]; methyl 3-[7-oxo-7-(pyrrolidin-1-yl)heptyl]benzoate [Zhou 2019a]; methyl 4-[7-oxo-7-(pyrrolidin-1-yl)heptyl]benzoate [Zhou 2019a]; synthesis, biological evaluation, and structure activity relationship study of pyrrolidine amide derivatives as N-acylethanolamine acid amidase (NAAA) inhibitors. Docking study using the crystal structure of human NAAA (PDB ID 6DY2) [Zhou 2019a]
Inhibitors (-) in Rattus norvegicus: 3,5-dichloro-4-nitropyridine (AM11095, synthetis is of the specific brain permeable NAAA inhibitor, a slowly reversible NAAA inhibitor) [Sagheddu 2019]; 3-[6-(3-chlorophenyl)hexanoyl]-1,3-oxazolidin-2-one (i.e. F215, a NAAA inhibitor) [Zhou 2019b]
Ki in Rattus norvegicus: 0.000001 mM for oleic acid [Schmid 1985]; 0.5 mM for 5,5'-dithiobis(2-nitrobenzoic acid) (mitochondrial) [Schmid 1985]; 25 mM for N-ethylmaleimide (mitochondrial enzyme) [Schmid 1985]; 0.0057 mM for pentadecylamine (pH 5.0, 37°C) [Yamano 2012]; 0.0118 mM for tridecyl 2-aminoacetate (pH 5.0, 37°C) [Yamano 2012]
IC50 in Rattus norvegicus: 0.0057 mM for pentadecylamine (pH 5.0 37°C) [Yamano 2012]; 0.000007 mM for ([1,1'-biphenyl]-4-yl)methyl [(2S,3R)-2-methyl-4-oxooxetan-3-yl]carbamate (pH and temperature not specified in the publication) [Bandiera 2014]; 0.000115 mM for N-[(3S)-2-oxooxetan-3-yl][1,1'-biphenyl]-4-carboxamide (pH and temperature not specified in the publication) [Bandiera 2014]; 0.00016 mM for N-[(3S)-2-oxooxetan-3-yl]naphthalene-2-carboxamide (pH and temperature not specified in the publication) [Bandiera 2014]; 0.00042 mM for N-[(3S)-2-oxo-3-oxetanyl]-3-phenylpropanamide (pH and temperature not specified in the publication) [Bandiera 2014]; 0.00046 mM for N-[(3S)-2-oxooxetan-3-yl]heptanamide (pH and temperature not specified in the publication) [Bandiera 2014]; 0.001 mM for benzyl [(2S,3R)-2-methyl-4-oxooxetan-3-yl]carbamate (pH and temperature not specified in the publication) [Bandiera 2014]; 0.00212 mM for 3-([1,1'-biphenyl]-4-yl)-1-(pyrrolidin-1-yl)propan-1-one (pH and temperature not specified in the publication) [Bandiera 2014]; 0.00296 mM for (S)-2-oxo-3-oxetanyl-carbamic acid benzyl ester (pH and temperature not specified in the publication) [Bandiera 2014]; 0.0032 mM for N-[(2S,3R)-2-methyl-4-oxooxetan-3-yl]-3-phenylpropanamide (pH and temperature not specified in the publication) [Bandiera 2014]; 0.0045 mM for N-pentadecylcyclohexancarboxamide (pH and temperature not specified in the publication) [Bandiera 2014]; 0.0057 mM for pentadecylamine (pH and temperature not specified in the publication) [Bandiera 2014]; 0.006 mM for N-[(3R)-2-oxo-3-oxetanyl]-3-phenylpropanamide (pH and temperature not specified in the publication) [Bandiera 2014]; 0.0083 mM for N-pentadecylbenzamide (pH and temperature not specified in the publication) [Bandiera 2014]; 0.01 mM for benzyl [(2R,3S)-2-methyl-4-oxooxetan-3-yl]carbamate (above, pH and temperature not specified in the publication) [Bandiera 2014]; 0.025 mM for 1-hexadecanoylpyrrolidine (pH and temperature not specified in the publication) [Bandiera 2014]; 0.05 mM for 5-phenylpentyl [(2S,3R)-2-methyl-4-oxooxetan-3-yl]carbamate (pH and temperature not specified in the publication) [Bandiera 2014]; 0.1 mM for N-[(2R,3S)-2-methyl-4-oxooxetan-3-yl]-3-phenylpropanamide (above, pH and temperature not specified in the publication) [Bandiera 2014]; 0.000013 mM for undec-10-ynyl N-[(3S)-2-oxoazetidin-3-yl]carbamate (pH and temperature not specified in the publication) [Romeo 2015]; 0.00005 mM for 5-phenylpentyl-N-[(2S,3R)-2-methyl-4-oxo-oxetan-3-yl]carbamate (pH and temperature not specified in the publication) [Romeo 2015]
IC50 in Rattus norvegicus: 0.000063 mM for 4-cyclohexylbutyl-N-[(S)-2-oxoazetidin-3-yl]carbamate (pH and temperature not specified in the publication) [Romeo 2015]; for 3-[4-(4-hydroxyphenoxy)benzoyl]-1,3-oxazolidin-2-one (above 20 mM, pH and temperature not specified in the publication) [Li 2017]; for 3-[6-(2-chlorophenyl)hexanoyl]-1,3-oxazolidin-2-one (above 20 mM, pH and temperature not specified in the publication) [Li 2017]; for 3-[6-(2-hydroxyphenyl)hexanoyl]-1,3-oxazolidin-2-one (above 20 mM, pH and temperature not specified in the publication) [Li 2017]; for 3-[6-(2-methylphenyl)hexanoyl]-1,3-oxazolidin-2-one (above 20 mM, pH and temperature not specified in the publication) [Li 2017]; for 3-[6-(3,4-dimethylphenyl)hexanoyl]-1,3-oxazolidin-2-one (above 20 mM, pH and temperature not specified in the publication) [Li 2017]; for 3-[6-(3-aminophenyl)hexanoyl]-1,3-oxazolidin-2-one (above 20 mM, pH and temperature not specified in the publication) [Li 2017]; for 3-[6-(3-chloro-4-hydroxyphenyl)hexanoyl]-1,3-oxazolidin-2-one (above 20 mM, pH and temperature not specified in the publication) [Li 2017]; for 3-[6-(4-iodophenyl)hexanoyl]-1,3-oxazolidin-2-one (above 20 mM, pH and temperature not specified in the publication) [Li 2017]; for 3-[6-(4-methoxyphenyl)hexanoyl]-1,3-oxazolidin-2-one (above 20 mM, pH and temperature not specified in the publication) [Li 2017]; for 3-[6-oxo-6-(2-oxo-1,3-oxazolidin-3-yl)hexyl]benzamide (above 20 mM, pH and temperature not specified in the publication) [Li 2017]; for 3-[6-oxo-6-(2-oxo-1,3-oxazolidin-3-yl)hexyl]benzoic acid (above 20 mM, pH and temperature not specified in the publication) [Li 2017]; for 3-[6-[3-(hydroxymethyl)phenyl]hexanoyl]-1,3-oxazolidin-2-one (above 20 mM, pH and temperature not specified in the publication) [Li 2017]; for 3-[6-[4-(methylsulfanyl)phenyl]hexanoyl]-1,3-oxazolidin-2-one (above 20 mM, pH and temperature not specified in the publication) [Li 2017]; for 4-[6-oxo-6-(2-oxo-1,3-oxazolidin-3-yl)hexyl]benzamide (above 20 mM, pH and temperature not specified in the publication) [Li 2017]; for 4-[6-oxo-6-(2-oxo-1,3-oxazolidin-3-yl)hexyl]benzoic acid (above 20 mM, pH and temperature not specified in the publication) [Li 2017]; 0.000009 mM for 3-[6-(3-chlorophenyl)hexanoyl]-1,3-oxazolidin-2-one (above, pH and temperature not specified in the publication) [Li 2017]; 0.000026 mM for 3-[6-(3-chloro-4-fluorophenyl)hexanoyl]-1,3-oxazolidin-2-one (above, pH and temperature not specified in the publication) [Li 2017]
IC50 in Rattus norvegicus: 0.000058 mM for 3-[6-[3-(trifluoromethyl)phenyl]hexanoyl]-1,3-oxazolidin-2-one (above, pH and temperature not specified in the publication) [Li 2017]; 0.000061 mM for 3-[6-(4-hydroxyphenyl)hexanoyl]-1,3-oxazolidin-2-one (above, pH and temperature not specified in the publication) [Li 2017]; 0.000092 mM for 3-[4-(cyclohexyloxy)benzoyl]-1,3-oxazolidin-2-one (above, pH and temperature not specified in the publication) [Li 2017]; 0.00012 mM for 3-[4-(cyclopentyloxy)benzoyl]-1,3-oxazolidin-2-one (above, pH and temperature not specified in the publication) [Li 2017]; 0.00016 mM for 3-[6-(3-fluoro-4-hydroxyphenyl)hexanoyl]-1,3-oxazolidin-2-one (above, pH and temperature not specified in the publication) [Li 2017]; 0.00019 mM for 3-[6-[4-(hydroxymethyl)phenyl]hexanoyl]-1,3-oxazolidin-2-one (above, pH and temperature not specified in the publication) [Li 2017]; 0.00021 mM for 3-[4-[(4-hydroxycyclohexyl)oxy]benzoyl]-1,3-oxazolidin-2-one (above, pH and temperature not specified in the publication) [Li 2017]; 0.00027 mM for 3-(6-phenylhexanoyl)-1,3-oxazolidin-2-one (above, pH and temperature not specified in the publication) [Li 2017]; 0.00033 mM for 3-[4-[(oxan-4-yl)oxy]benzoyl]-1,3-oxazolidin-2-one (above, pH and temperature not specified in the publication) [Li 2017]; 0.00035 mM for 3-[6-(3-methylphenyl)hexanoyl]-1,3-oxazolidin-2-one (above, pH and temperature not specified in the publication) [Li 2017]; 0.00043 mM for 3-[6-(3-bromophenyl)hexanoyl]-1,3-oxazolidin-2-one (above, pH and temperature not specified in the publication) [Li 2017]; 0.00048 mM for 3-[4-[(pentan-3-yl)oxy]benzoyl]-1,3-oxazolidin-2-one (above, pH and temperature not specified in the publication) [Li 2017]; 0.00064 mM for 3-[4-(pentyloxy)benzoyl]-1,3-oxazolidin-2-one (above, pH and temperature not specified in the publication) [Li 2017]; 0.00068 mM for 3-(4-phenoxybenzoyl)-1,3-oxazolidin-2-one (above, pH and temperature not specified in the publication) [Li 2017]; 0.00104 mM for 3-[6-[4-(trifluoromethyl)phenyl]hexanoyl]-1,3-oxazolidin-2-one (above, pH and temperature not specified in the publication) [Li 2017]; 0.00134 mM for 3-[4-[(pentan-3-yl)oxy]benzoyl]-1,3-oxazolidin-2-one (above, pH and temperature not specified in the publication) [Li 2017]; 0.00312 mM for 3-[6-(3-iodophenyl)hexanoyl]-1,3-oxazolidin-2-one (above, pH and temperature not specified in the publication) [Li 2017]; 0.0046 mM for 3-[6-(4-chlorophenyl)hexanoyl]-1,3-oxazolidin-2-one (above, pH and temperature not specified in the publication) [Li 2017]
IC50 in Rattus norvegicus: 0.00521 mM for 3-[4-(3-methylphenoxy)benzoyl]-1,3-oxazolidin-2-one (above, pH and temperature not specified in the publication) [Li 2017]; 0.0064 mM for 3-[4-(4-methylphenoxy)benzoyl]-1,3-oxazolidin-2-one (above, pH and temperature not specified in the publication) [Li 2017]; 0.00774 mM for 3-[4-(3-chlorophenoxy)benzoyl]-1,3-oxazolidin-2-one (above, pH and temperature not specified in the publication) [Li 2017]; 0.00851 mM for 3-[6-(4-bromophenyl)hexanoyl]-1,3-oxazolidin-2-one (above, pH and temperature not specified in the publication) [Li 2017]; 0.00864 mM for 3-[6-(3-hydroxyphenyl)hexanoyl]-1,3-oxazolidin-2-one (above, pH and temperature not specified in the publication) [Li 2017]; 0.0128 mM for 3-[6-[3-(methylsulfanyl)phenyl]hexanoyl]-1,3-oxazolidin-2-one (above, pH and temperature not specified in the publication) [Li 2017]; 0.0157 mM for 3-[6-(4-aminophenyl)hexanoyl]-1,3-oxazolidin-2-one (above, pH and temperature not specified in the publication) [Li 2017]; 0.0163 mM for 3-[6-(3-methoxyphenyl)hexanoyl]-1,3-oxazolidin-2-one (above, pH and temperature not specified in the publication) [Li 2017]; 0.44 mM for 3-[6-(4-methylphenyl)hexanoyl]-1,3-oxazolidin-2-one (above, pH and temperature not specified in the publication) [Li 2017]; 0.0005 mM for 3-cyclohexyl-1-(pyrrolidin-1-yl)propan-1-one (pH 4.5, 37°C) [Zhou 2019a]; 0.0007 mM for 3-(cyclohexyloxy)-1-(pyrrolidin-1-yl)propan-1-one (pH 4.5, 37°C) [Zhou 2019a]; 0.0018 mM for 3-(3'-fluoro[1,1'-biphenyl]-4-yl)-1-(pyrrolidin-1-yl)propan-1-one (pH 4.5, 37°C) [Zhou 2019a]; 0.0021 mM for 3-([1,1'-biphenyl]-4-yl)-1-(pyrrolidin-1-yl)propan-1-one (pH 4.5, 37°C) [Zhou 2019a]; 0.0025 mM for 7-cyclohexyl-1-(pyrrolidin-1-yl)heptan-1-one (pH 4.5, 37°C) [Zhou 2019a]; 0.0028 mM for 3-(2'-fluoro[1,1'-biphenyl]-4-yl)-1-(pyrrolidin-1-yl)propan-1-one (pH 4.5, 37°C) [Zhou 2019a]; 0.0034 mM for 3-(4'-fluoro[1,1'-biphenyl]-4-yl)-1-(pyrrolidin-1-yl)propan-1-one (pH 4.5, 37°C) [Zhou 2019a]; 0.0037 mM for 7-(3-chlorophenyl)-1-(pyrrolidin-1-yl)heptan-1-one (pH 4.5, 37°C) [Zhou 2019a]; 0.0056 mM for 7-(4-hydroxyphenyl)-1-(pyrrolidin-1-yl)heptan-1-one (pH 4.5, 37°C) [Zhou 2019a]; 0.0057 mM for 3-(pyridin-2-yl)-1-(pyrrolidin-1-yl)propan-1-one (pH 4.5, 37°C) [Zhou 2019a]; 0.0073 mM for 7-(3-fluorophenyl)-1-(pyrrolidin-1-yl)heptan-1-one (pH 4.5, 37°C) [Zhou 2019a]; 0.008 mM for 7-(4-fluorophenyl)-1-(pyrrolidin-1-yl)heptan-1-one (pH 4.5, 37°C) [Zhou 2019a]; 0.0083 mM for 7-(3-methylphenyl)-1-(pyrrolidin-1-yl)heptan-1-one (pH 4.5, 37°C) [Zhou 2019a]
IC50 in Rattus norvegicus: 0.0096 mM for 7-(4-methylphenyl)-1-(pyrrolidin-1-yl)heptan-1-one (pH 4.5, 37°C) [Zhou 2019a]; 0.0129 mM for 7-phenyl-1-(pyrrolidin-1-yl)heptan-1-one (pH 4.5, 37°C) [Zhou 2019a]; 0.0132 mM for 1-(pyrrolidin-1-yl)-7-(thiophen-3-yl)heptan-1-one (pH 4.5, 37°C) [Zhou 2019a]; 0.0137 mM for 7-(2-fluorophenyl)-1-(pyrrolidin-1-yl)heptan-1-one (pH 4.5, 37°C) [Zhou 2019a]; 0.0141 mM for 1-(pyrrolidin-1-yl)-7-(thiophen-2-yl)heptan-1-one (pH 4.5, 37°C) [Zhou 2019a]; 0.0165 mM for 3-(3'-methyl[1,1'-biphenyl]-4-yl)-1-(pyrrolidin-1-yl)propan-1-one (pH 4.5, 37°C) [Zhou 2019a]; 0.0254 mM for 3-(3'-chloro[1,1'-biphenyl]-4-yl)-1-(pyrrolidin-1-yl)propan-1-one (pH 4.5, 37°C) [Zhou 2019a]; 0.0332 mM for 3-(4'-methyl[1,1'-biphenyl]-4-yl)-1-(pyrrolidin-1-yl)propan-1-one (pH 4.5, 37°C) [Zhou 2019a]; 0.0345 mM for 7-(4-chlorophenyl)-1-(pyrrolidin-1-yl)heptan-1-one (pH 4.5, 37°C) [Zhou 2019a]; 0.0354 mM for 7-(4-methoxyphenyl)-1-(pyrrolidin-1-yl)heptan-1-one (pH 4.5, 37°C) [Zhou 2019a]; 0.0486 mM for 3-(4'-chloro[1,1'-biphenyl]-4-yl)-1-(pyrrolidin-1-yl)propan-1-one (pH 4.5, 37°C) [Zhou 2019a]; 0.0684 mM for 7-(2-methylphenyl)-1-(pyrrolidin-1-yl)heptan-1-one (pH 4.5, 37°C) [Zhou 2019a]; 0.1 mM for 1-(pyrrolidin-1-yl)-3-(thiophen-2-yl)propan-1-one (above, pH 4.5, 37°C) [Zhou 2019a]; 0.1 mM for 1-(pyrrolidin-1-yl)-3-(thiophen-3-yl)propan-1-one (above, pH 4.5, 37°C) [Zhou 2019a]; 0.1 mM for 3-(2'-chloro[1,1'-biphenyl]-4-yl)-1-(pyrrolidin-1-yl)propan-1-one (above, pH 4.5, 37°C) [Zhou 2019a]; 0.1 mM for 3-(2'-methyl[1,1'-biphenyl]-4-yl)-1-(pyrrolidin-1-yl)propan-1-one (above, pH 4.5, 37°C) [Zhou 2019a]; 0.1 mM for 3-(4-phenoxyphenyl)-1-(pyrrolidin-1-yl)propan-1-one (above, pH 4.5, 37°C) [Zhou 2019a]; 0.1 mM for 3-(pyridin-3-yl)-1-(pyrrolidin-1-yl)propan-1-one (above, pH 4.5, 37°C) [Zhou 2019a]; 0.1 mM for 3-[4-(2H-1,3-benzodioxol-5-yl)phenyl]-1-(pyrrolidin-1-yl)propan-1-one (above, pH 4.5, 37°C) [Zhou 2019a]; 0.1 mM for 3-[7-oxo-7-(pyrrolidin-1-yl)heptyl]benzoic acid (above, pH 4.5, 37°C) [Zhou 2019a]; 0.1 mM for 4-[7-oxo-7-(pyrrolidin-1-yl)heptyl]benzoic acid (above, pH 4.5, 37°C) [Zhou 2019a]; 0.1 mM for 7-(2-chlorophenyl)-1-(pyrrolidin-1-yl)heptan-1-one (above, pH 4.5, 37°C) [Zhou 2019a]; 0.1 mM for 7-(3-hydroxyphenyl)-1-(pyrrolidin-1-yl)heptan-1-one (above, pH 4.5, 37°C) [Zhou 2019a]; 0.1 mM for 7-(3-methoxyphenyl)-1-(pyrrolidin-1-yl)heptan-1-one (above, pH 4.5, 37°C) [Zhou 2019a]; 0.1 mM for 7-(3-propylphenyl)-1-(pyrrolidin-1-yl)heptan-1-one (above, pH 4.5, 37°C) [Zhou 2019a]
IC50 in Rattus norvegicus: 0.1 mM for 7-(4-propylphenyl)-1-(pyrrolidin-1-yl)heptan-1-one (above, pH 4.5, 37°C) [Zhou 2019a]; 0.1 mM for 7-(pyridin-2-yl)-1-(pyrrolidin-1-yl)heptan-1-one (above, pH 4.5, 37°C) [Zhou 2019a]; 0.1 mM for 7-(pyridin-3-yl)-1-(pyrrolidin-1-yl)heptan-1-one (above, pH 4.5, 37°C) [Zhou 2019a]; 0.1 mM for methyl 3-[7-oxo-7-(pyrrolidin-1-yl)heptyl]benzoate (above, pH 4.5, 37°C) [Zhou 2019a]; 0.1 mM for methyl 4-[7-oxo-7-(pyrrolidin-1-yl)heptyl]benzoate (above, pH 4.5, 37°C) [Zhou 2019a]; 0.48 mM for 3-(4-phenylcyclohexyl)-1-(pyrrolidin-1-yl)propan-1-one (pH 4.5, 37°C) [Zhou 2019a]; 1.5 mM for (2E)-3-([1,1'-biphenyl]-4-yl)-1-(pyrrolidin-1-yl)prop-2-en-1-one (pH 4.5, 37°C) [Zhou 2019a]; 2.8 mM for 3-(4-phenoxycyclohexyl)-1-(pyrrolidin-1-yl)propan-1-one (pH 4.5, 37°C) [Zhou 2019a]; 4.1 mM for (2E,4E)-5-(2H-1,3-benzodioxol-5-yl)-1-(pyrrolidin-1-yl)penta-2,4-dien-1-one (pH 4.5, 37°C) [Zhou 2019a]; 5.5 mM for 5-(2H-1,3-benzodioxol-5-yl)-1-(pyrrolidin-1-yl)pentan-1-one (pH 4.5, 37°C) [Zhou 2019a]
KM in Rattus norvegicus: 0.025-0.05 mM for N-oleoylethanolamine (mitochondrial enzyme) [Schmid 1985]; Michaelis-Menten kinetic analysis [Zhou 2019a]
Function in Rattus norvegicus: evolution (the enzyme is a cysteine hydrolase belonging to the N-terminalnucleophile (Ntn) family of enzymes) [Bandiera 2014]; malfunction (enzyme inhibitors may attenuate heat hyperalgesia and mechanical allodynia caused by local inflammation or nerve damage in animal models of pain and inflammation) [Bandiera 2014]; physiological function (the enzyme intracellularly breaks down the analgesic and anti-inflammatory mediator palmitoylethanolamide) [Bandiera 2014]; physiological function (N-acylethanolamine acid amidase (NAAA) is a lysosomal cysteine hydrolase involved in the degradation of saturated and monounsaturated fatty acid ethanolamides (FAEs), a family of endogenous lipid signaling molecules that includes oleoylethanolamide (OEA) and palmitoylethanolamide (PEA)) [Romeo 2015]; malfunction (effects of pretreatment with the NAAA inhibitor AM11095 on nicotine-related effects in the rat mesolimbic dopamine system, phenotype, detailed overview) [Sagheddu 2019]; malfunction (prevention against cartilage degeneration by i.p. injection of enzyme inhibitor F215 in osteoarthritis rats) [Zhou 2019b]; physiological function (the enzyme is implicated in osteoarthritis progression) [Zhou 2019b]
Localisation in Rattus norvegicus: microsome [Schmid 1985]; mitochondrion [Schmid 1985]; lysosome [Li 2012, Ribeiro 2015, Romeo 2015, Li 2017, Zhou 2019a, Sagheddu 2019]; subcellular localization study [Romeo 2015]
Source tissue in Rattus norvegicus: liver [Schmid 1985, Hansen 1998]; lung [Yamano 2012, Bandiera 2014, Ribeiro 2015, Zhou 2019a]; alveolar macrophage [Bandiera 2014]; lung (high enzyme content) [Romeo 2015]; brain [Sagheddu 2019]; cartilage [Zhou 2019b]

References:
[Schmid 1985] Schmid, P.C.; Zuzarte-Augustin, M.L.; Schmid, H.H.O. Properties of rat liver N-acylethanolamine amidohydrolase (1985), J. Biol. Chem., 260, 14145-14149.
[Hansen 1998] Hansen, H.; Lauritzen, L.; Moesgaard, B.; Strand, A.M.; Hansen, H. Formation of N-acyl-phoshatidylethanolamines and N-acylethanolamines: proposed role in neurotoxicity (1998), Biochem. Pharmacol., 55, 719-725.
[Yamano 2012] Yamano, Y.; Tsuboi, K.; Hozaki, Y.; Takahashi, K.; Jin, X.H.; Ueda, N.; Wada, A. Lipophilic amines as potent inhibitors of N-acylethanolamine-hydrolyzing acid amidase (2012), Bioorg. Med. Chem., 20, 3658-3665.
[Bandiera 2014] Bandiera, T.; Ponzano, S.; Piomelli, D. Advances in the discovery of N-acylethanolamine acid amidase inhibitors (2014), Pharmacol. Res., 86, 11-17.
[Li 2012] Li, Y.; Yang, L.; Chen, L.; Zhu, C.; Huang, R.; Zheng, X.; Qiu, Y.; Fu, J. Design and synthesis of potent N-acylethanolamine-hydrolyzing acid amidase (NAAA) inhibitor as anti-inflammatory compounds (2012), PLoS ONE, 7, e43023.
[Ribeiro 2015] Ribeiro, A.; Pontis, S.; Mengatto, L.; Armirotti, A.; Chiurchiu, V.; Capurro, V.; Fiasella, A.; Nuzzi, A.; Romeo, E.; Moreno-Sanz, G.; Maccarrone, M.; Reggiani, A.; Tarzia, G.; Mor, M.; Bertozzi, F.; Bandiera, T.; Piomelli, D. A potent systemically active N-acylethanolamine acid amidase inhibitor that suppresses inflammation and human macrophage activation (2015), ACS Chem. Biol., 10, 1838-1846 .
[Romeo 2015] Romeo, E.; Ponzano, S.; Armirotti, A.; Summa, M.; Bertozzi, F.; Garau, G.; Bandiera, T.; Piomelli, D. Activity-based probe for N-acylethanolamine acid amidase (2015), ACS Chem. Biol., 10, 2057-2064 .
[Li 2017] Li, Y.; Chen, Q.; Yang, L.; Li, Y.; Zhang, Y.; Qiu, Y.; Ren, J.; Lu, C. Identification of highly potent N-acylethanolamine acid amidase (NAAA) inhibitors optimization of the terminal phenyl moiety of oxazolidone derivatives (2017), Eur. J. Med. Chem., 139, 214-221 .
[Zhou 2019a] Zhou, P.; Xiang, L.; Zhao, D.; Ren, J.; Qiu, Y.; Li, Y. Synthesis, biological evaluation, and structure activity relationship (SAR) study of pyrrolidine amide derivatives as N-acylethanolamine acid amidase (NAAA) inhibitors (2019), MedChemComm, 10, 252-262 .
[Sagheddu 2019] Sagheddu, C.; Scherma, M.; Congiu, M.; Fadda, P.; Carta, G.; Banni, S.; Wood, J.T.; Makriyannis, A.; Malamas, M.S.; Pistis, M. Inhibition of N-acylethanolamine acid amidase reduces nicotine-induced dopamine activation and reward (2019), Neuropharmacology, 144, 327-336 .
[Zhou 2019b] Zhou, P.; Xiang, L.; Yang, Y.; Wu, Y.; Hu, T.; Liu, X.; Lin, F.; Xiu, Y.; Wu, K.; Lu, C.; Ren, J.; Qiu, Y.; Li, Y. N-Acylethanolamine acid amidase (NAAA) inhibitor F215 as a novel therapeutic agent for osteoarthritis (2019), Pharmacol. Res., 145, 104264 .